Operon: gyrA
Organism: Escherichia coli K-12 MG1655
Source: RegulonDB 14.5
Location: 2336793-2339420, reverse strand
Promoter sequences: the transcription start is the capital letter

Genes in order:
1. gyrA (b2231): DNA gyrase subunit A

Transcription units:
- gyrA, from promoter gyrAp (sigma70), start -37 from gyrA, sequence ggatgtgaataaagcgtataggtttacctcaaactgcgcggctgtgttataatttgcgacCtttgaatccgggatacagta; activated by CRP-cyclic-AMP, CspA; repressed by Fis. Unrated evidence, PMID 9090126.
